# Ras-related protein Rab-15 (gene RAB15, UniProt P59190, HMDBP08508, locus 14q23.3)

Organism: Homo sapiens
EC: 3.6.5.2
Location: Cell membrane; Lipid-anchor; Cytoplasmic side (Potential)
General function: Involved in GTP binding
Specific function: May act in concert with RAB3A in regulating aspects of synaptic vesicle membrane flow within the nerve terminal
Domains: Ras (PF00071)

## Associated metabolites
Guanosine triphosphate

## Gene Ontology
Function: nucleotide binding; gtp binding; guanyl ribonucleotide binding; guanyl nucleotide binding; purine nucleotide binding; binding
Process: establishment of localization; transport; protein transport; signal transduction; regulation of cellular process; regulation of biological process; biological regulation; intracellular signal transduction; small gtpase mediated signal transduction

## References
PMID 15489334, PMID 12508121, PMID 16195351